Disease: Carnitine palmitoyltransferase I deficiency
KEGG disease H01981
Category: Inherited metabolic disorder, Mitochondrial disease

Carnitine palmitoyltransferase 1 (CPT1) deficiency is a rare autosomal recessive disorder of mitochondrial fatty acid oxidation. CPT1 controls the import of long-chain fatty acids into the mitochondria. Defects in the liver isoform of CPT1 (CPT1A) present with recurrent attacks of fasting hypoketotic hypoglycemia.

Genes
  CPT1A (carnitine palmitoyltransferase 1A)

Pathways
  Fatty acid degradation (hsa00071)

Networks
  beta-Oxidation in mitochondria (nt06020)

Parent group
  Disorders of mitochondrial fatty-acid oxidation
  Secondary hyperammonemia
  Mitochondrial disease
  Disorders of carnitine transport and the carnitine cycle

Classification
  Human diseases in ICD-11 classification > 05 Endocrine, nutritional or metabolic diseases > Metabolic disorders > Inborn errors of metabolism > 5C52  Inborn errors of lipid metabolism
  Pathway-based classification of diseases > Lipid/glycolipid metabolism > nt06020  beta-Oxidation in mitochondria

Cross-references
  ICD-11: 5C52.00
  MeSH: C535588
  OMIM: 255120

References
  Longo N et al. Disorders of carnitine transport and the carnitine cycle. Am J Med Genet C Semin Med Genet 142C:77-85 (2006) doi:10.1002/ajmg.c.30087
  Gobin S et al. Organization of the human liver carnitine palmitoyltransferase 1 gene ( CPT1A) and identification of novel mutations in hypoketotic hypoglycaemia. Hum Genet 111:179-89 (2002) doi:10.1007/s00439-002-0752-0
